IGHA1: innate immunity interactions
Curated in InnateDB. Organism: Homo sapiens.

Complex of 103 interactors (physical association). anti bait coimmunoprecipitation, peripheral blood, PMID 22278372
NCK1 interacts with IGHA1 (physical association). peptide array, PMID 23913047
NCK2 interacts with IGHA1 (physical association). peptide array, PMID 23913047